Data on one enzyme class from the literature (BRENDA)
Natural substrates and products in Meiothermus silvanus: 2-O-(alpha-D-glucopyranosyl)-D-glycerate + phosphate <=> alpha-D-glucopyranose 1-phosphate + D-glycerate [Franceus 2017]; alpha-D-glucopyranose 1-phosphate + D-glycerate <=> 2-O-(alpha-D-glucopyranosyl)-D-glycerate + phosphate [Franceus 2017]
KM in Meiothermus silvanus: 2.5 mM for phosphate (at pH 6.0 and 42°C) [Franceus 2017]; 2.6 mM for D-glycerate (at pH 6.5 and 42°C) [Franceus 2017]; 3.5 mM for 2-O-(alpha-D-glucopyranosyl)-D-glycerate (at pH 6.0 and 42°C) [Franceus 2017]; 8.1 mM for alpha-D-glucopyranose 1-phosphate (at pH 6.5 and 42°C) [Franceus 2017]
kcat in Meiothermus silvanus: 0.83 s-1 for 2-O-(alpha-D-glucopyranosyl)-D-glycerate (at pH 6.0 and 42°C) [Franceus 2017]; 0.98 s-1 for phosphate (at pH 6.0 and 42°C) [Franceus 2017]; 96 s-1 for alpha-D-glucopyranose 1-phosphate (at pH 6.5 and 42°C) [Franceus 2017]; 128 s-1 for D-glycerate (at pH 6.5 and 42°C) [Franceus 2017]
kcat/KM in Meiothermus silvanus: 0.24 mM-1 s-1 for 2-O-(alpha-D-glucopyranosyl)-D-glycerate (at pH 6.0 and 42°C) [Franceus 2017]; 0.4 mM-1 s-1 for phosphate (at pH 6.0 and 42°C) [Franceus 2017]; 11.8 mM-1 s-1 for alpha-D-glucopyranose 1-phosphate (at pH 6.5 and 42°C) [Franceus 2017]; 49.4 mM-1 s-1 for D-glycerate (at pH 6.5 and 42°C) [Franceus 2017]
pH optimum in Meiothermus silvanus: 6 (optimum pH in phosphorolytic direction) [Franceus 2017]; 6.5 (optimum pH in synthetic direction) [Franceus 2017]
Temperature optimum in Meiothermus silvanus: 42 °C [Franceus 2017]
Cloning in Meiothermus silvanus: expressed in Escherichia coli [Franceus 2017]
Purification in Meiothermus silvanus: Ni-NTA column chromatography [Franceus 2017]
Substrates and products in Escherichia coli: 2-O-(alpha-D-glucopyranosyl)-D-glycerate + phosphate <=> alpha-D-glucopyranose 1-phosphate + D-glycerate [Mukherjee 2018]; alpha-D-glucopyranose 1-phosphate + D-glycerate <=> 2-O-(alpha-D-glucopyranosyl)-D-glycerate + phosphate (less than 1% of this activity is detected in the presence of alpha-D-galactose-1-P, alpha-D-mannose-1-P, or beta-D-glucose-1-P. Less than 5% of this activity is observed with either L-glycerate, D-ribonate, D-allonate, or glycerol) [Mukherjee 2018]
KM in Escherichia coli: 0.069 mM for 2-O-(alpha-D-glucopyranosyl)-D-glycerate (pH 7.5, 30°C) [Mukherjee 2018]; 15.2 mM for phosphate (pH 7.5, 30°C) [Mukherjee 2018]
kcat in Escherichia coli: 2.1 s-1 for 2-O-(alpha-D-glucopyranosyl)-D-glycerate (pH 7.5, 30°C) [Mukherjee 2018]; 2.4 s-1 for phosphate (pH 7.5, 30°C) [Mukherjee 2018]
kcat/KM in Escherichia coli: 0.16 mM-1 s-1 for phosphate (pH 7.5, 30°C) [Mukherjee 2018]; 31 mM-1 s-1 for 2-O-(alpha-D-glucopyranosyl)-D-glycerate (pH 7.5, 30°C) [Mukherjee 2018]
pH optimum in Escherichia coli: 7.5 (assay at) [Mukherjee 2018]
Temperature optimum in Escherichia coli: 30 °C (assay at) [Mukherjee 2018]
Natural substrates and products in Meiothermus silvanus ATCC 700542: 2-O-(alpha-D-glucopyranosyl)-D-glycerate + phosphate <=> alpha-D-glucopyranose 1-phosphate + D-glycerate [Franceus 2017]; alpha-D-glucopyranose 1-phosphate + D-glycerate <=> 2-O-(alpha-D-glucopyranosyl)-D-glycerate + phosphate [Franceus 2017]
Substrates and products in Escherichia coli MG1655: 2-O-(alpha-D-glucopyranosyl)-D-glycerate + phosphate <=> alpha-D-glucopyranose 1-phosphate + D-glycerate [Mukherjee 2018]; alpha-D-glucopyranose 1-phosphate + D-glycerate <=> 2-O-(alpha-D-glucopyranosyl)-D-glycerate + phosphate (less than 1% of this activity is detected in the presence of alpha-D-galactose-1-P, alpha-D-mannose-1-P, or beta-D-glucose-1-P. Less than 5% of this activity is observed with either L-glycerate, D-ribonate, D-allonate, or glycerol) [Mukherjee 2018]

Enzyme: EC 2.4.1.352: glucosylglycerate phosphorylase.
Synonyms: GGaP, YcjM
Protein in Meiothermus silvanus: Mesil_0665 (D7BAR0) [Franceus 2017]
Names used in Meiothermus silvanus: GGaP [Franceus 2017]
Protein in Escherichia coli: ycjM (P76041) [Mukherjee 2018]
Names used in Escherichia coli: YcjM [Mukherjee 2018]
Protein in Meiothermus silvanus ATCC 700542: Mesil_0665 (D7BAR0) [Franceus 2017]
Protein in Escherichia coli MG1655: ycjM (P76041) [Mukherjee 2018]

References:
[Franceus 2017] Franceus, J.; Pinel, D.; Desmet, T. Glucosylglycerate phosphorylase, an enzyme with novel specificity involved in compatible solute metabolism (2017), Appl. Environ. Microbiol., 83, e01434-17 .
[Mukherjee 2018] Mukherjee, K.; Narindoshvili, T.; Raushel, F.M. Discovery of a kojibiose phosphorylase in Escherichia coli K-12 (2018), Biochemistry, 57, 2857-2867 .